Curated chemical-gene interactions, Comparative Toxicogenomics Database
Organism: Mus musculus

The compound results in decreased phosphorylation of protein:
- Eif4ebp1, Rps6kb1, Tfe3, Tfeb (PMID 29945972)

Interactions in context:
- the compound inhibits the reaction [[Bortezomib co-treated with Chloroquine] results in increased cleavage of CASP3 protein] (PMID 30482226)
- the compound inhibits the reaction [Chloroquine results in increased cleavage of CASP3 protein] (PMID 30482226)
- the compound inhibits the reaction [[Bortezomib co-treated with Chloroquine] results in increased expression of CEBPB protein alternative form] (PMID 30482226)
- the compound inhibits the reaction [Chloroquine results in increased expression of CEBPB protein alternative form] (PMID 30482226)
- the compound inhibits the reaction [[Bortezomib co-treated with Chloroquine] results in increased expression of DDIT3 protein] (PMID 30482226)
- the compound inhibits the reaction [Chloroquine results in increased expression of DDIT3 protein] (PMID 30482226)
- the compound inhibits the reaction [[Bortezomib co-treated with Chloroquine] results in increased expression of TRIB3 protein] (PMID 30482226)
- the compound inhibits the reaction [Chloroquine results in increased expression of TRIB3 protein] (PMID 30482226)

Effects on cell and tissue processes:
- the compound results in decreased polysome, in Embryo, Mammalian, Fibroblasts (PMID 23741617)
- [the compound results in decreased polysome] which results in decreased translation, in Embryo, Mammalian, Fibroblasts (PMID 23741617)
- the compound results in decreased translation, in Embryo, Mammalian, Fibroblasts (PMID 23741617)

Compound: 1-(4-(4-propionylpiperazin-1-yl)-3-(trifluoromethyl)phenyl)-9-(quinolin-3-yl)benzo(h)(1,6)naphthyridin-2(1H)-one (MeSH C553294)
